Reaction: 3-sulfino-L-alanine (MNXM1364516) + 2-oxoglutarate (MNXM1368744) = 3-sulfinopyruvate (MNXM2484) + L-glutamate (MNXM741173)
Mass and charge balanced.
Compounds:
- 3-sulfino-L-alanine (MNXM1364516; chebi:61085), C3H6NO4S, charge -1, SMILES [NH3+][C@@H](CS(=O)[O-])C(=O)[O-]
- 2-oxoglutarate (MNXM1368744; chebi:16810), C5H4O5, charge -2, SMILES O=C([O-])CCC(=O)C(=O)[O-]
- 3-sulfinopyruvate (MNXM2484; chebi:140699), C3H2O5S, charge -2, SMILES O=C([O-])C(=O)CS(=O)[O-]
- L-glutamate (MNXM741173; chebi:29985), C5H8NO4, charge -1, SMILES [NH3+][C@@H](CCC(=O)[O-])C(=O)[O-]

The same reaction in each source database:
- BiGG: L-Glutamate + 3-Sulfinopyruvate = 3-Sulfino-L-alanine + 2-Oxoglutarate + H+
- BiGG: L-Glutamate + 3-Sulfinopyruvate = 2-Oxoglutarate + H+ + 3-Sulfino-L-alanine
- BiGG: 3-Sulfinopyruvate + L-Glutamate = 3-Sulfino-L-alanine + 2-Oxoglutarate
- BiGG: L-Glutamate + 3-Sulfinopyruvate = 2-Oxoglutarate + 3-Sulfino-L-alanine
- BiGG: L-Glutamate + 3-Sulfinopyruvate = 3-Sulfino-L-alanine + 2-Oxoglutarate
- KEGG: 3-Sulfino-L-alanine + 2-Oxoglutarate <=> 3-Sulfinylpyruvate + L-Glutamate
- MetaCyc: 3-sulfino-L-alanine + 2-oxoglutarate <=> 3-sulfinopyruvate + L-glutamate
- Rhea: 3-sulfino-L-alanine + 2-oxoglutarate = 3-sulfinopyruvate + L-glutamate
- ModelSEED: 2-Oxoglutarate + 3-Sulfinoalanine = L-Glutamate + 3-Sulfinopyruvate
- VMH: h + 2-Oxoglutarate + 3-Sulfino-L-alanine => L-glutamate + 3-Sulfinopyruvate

Names: 3-sulfino-alanine transaminase (irreversible); 3-sulfino-alanine transaminase (irreversible), mitochondrial; Aspartate aminotransferase, glutamate forming; Aspartate aminotransferase, glutamate forming, mitochondria; 3-sulfino-L-alanine:2-oxoglutarate aminotransferase; 3-Sulfino-L-alanine:2-oxoglutarate aminotransferase; R02619; 3-SULFINOALANINE-AMINOTRANSFERASE-RXN.d; 3-SULFINOALANINE-AMINOTRANSFERASE-RXN.m; rxn98_x; aspartate transaminase
EC numbers: 2.6.1; 2.6.1.1 (aspartate transaminase)
Source identifiers: BiGG 3SALATAi, BiGG 3SALATAim, BiGG AATG, BiGG AATGm, BiGG ASPA2, KEGG R02619, MetaCyc 3-SULFINOALANINE-AMINOTRANSFERASE-RXN, Rhea 70295, ModelSEED rxn01906, ModelSEED rxn27547, ModelSEED rxn27548, ModelSEED rxn33295, VMH 3SALATAi, VMH 3SALATAim
MetaNetX MNXR147724
